One subsystem of Curated model of A. baumannii ATCC 19606 (BioModels MODEL2406250008), a genome-scale metabolic model of Acinetobacter baumannii ATCC 19606 = CIP 70.34 = JCM 6841: 21 reactions and 30 genes.

1. GTP:oxaloacetate carboxy-lyase (adding GTP;phosphoenolpyruvate-forming), EC 4.1.1.32
   GTP + Oxaloacetate → GDP + Phosphoenolpyruvate + CO2  (cytoplasm)
   Genes: PROKKA_01931

2. 2-phospho-D-glycerate hydro-lyase (phosphoenolpyruvate-forming), EC 4.2.1.11
   2-Phospho-D-glycerate ⇌ Phosphoenolpyruvate + H2O  (cytoplasm)
   Genes: PROKKA_02736

3. (S)-Lactate:NAD+ oxidoreductase, EC 1.1.1.27
   (S)-Lactate + NAD+ ⇌ Pyruvate + NADH + H+  (cytoplasm)
   Genes: PROKKA_02376

4. pyruvate:thiamin diphosphate acetaldehydetransferase (decarboxylating), EC 1.2.4.1
   Thiamin diphosphate + Pyruvate → 2-(alpha-Hydroxyethyl)thiamine diphosphate + CO2  (cytoplasm)
   Genes: PROKKA_02978 and PROKKA_02979

5. pyruvate decarboxylase/indolepyruvate decarboxylase, EC 4.1.1.1
   2-(alpha-Hydroxyethyl)thiamine diphosphate → Acetaldehyde + Thiamin diphosphate  (cytoplasm)
   Genes: PROKKA_02121

6. Acetaldehyde:NAD+ oxidoreductase, EC 1.2.1.3, 1.2.1.5
   Acetaldehyde + NAD+ + 2 H2O → NADH + Acetate + H+  (cytoplasm)
   Genes: PROKKA_03701 or PROKKA_02119 or PROKKA_02541 or PROKKA_00219

7. Acetate:CoA ligase (AMP-forming), EC 6.2.1.1
   ATP + Acetate + CoA → AMP + Diphosphate + Acetyl-CoA  (cytoplasm)
   Genes: PROKKA_02495 or PROKKA_01207 or PROKKA_00999

8. Acetaldehyde:NADP+ oxidoreductase, EC 1.2.1.4, 1.2.1.5, 1.2.1.-
   Acetaldehyde + NADP+ + 2 H2O → Acetate + NADPH + H+  (cytoplasm)
   Genes: PROKKA_03701 or PROKKA_02119 or PROKKA_02541 or PROKKA_00219

9. ethanol:NAD+ oxidoreductase, EC 1.1.1.1, 1.1.1.71
   Acetaldehyde + NADH + H+ ⇌ Ethanol + NAD+  (cytoplasm)
   Genes: PROKKA_02597 or PROKKA_01871 or PROKKA_02544 or PROKKA_02902

10. ITP:oxaloacetate carboxy-lyase (adding ITP; phosphoenolpyruvate-forming), EC 4.1.1.32
   ITP + Oxaloacetate → IDP + Phosphoenolpyruvate + CO2  (cytoplasm)
   Genes: PROKKA_01931

11. alpha-D-Glucose 1-phosphate 1,6-phosphomutase, EC 5.4.2.2, 5.4.2.5
   alpha-D-Glucose 6-phosphate ⇌ D-Glucose 1-phosphate  (cytoplasm)
   Genes: PROKKA_00114 or PROKKA_01038

12. beta-D-fructose-1,6-bisphosphate D-glyceraldehyde-3-phosphate-lyase (glycerone-phosphate-forming), EC 4.1.2.13
   beta-D-Fructose 1,6-bisphosphate ⇌ D-Glyceraldehyde 3-phosphate + Glycerone phosphate  (cytoplasm)
   Genes: PROKKA_03112

13. D-glyceraldehyde 3-phosphate:NADP+ oxidoreductase, EC 1.2.1.9
   H2O + NADP+ + D-Glyceraldehyde 3-phosphate → NADPH + H+ + 3-Phospho-D-glycerate  (cytoplasm)
   Genes: PROKKA_00629

14. ATP:3-phospho-D-glycerate 1-phosphotransferase, EC 2.7.2.3
   3-Phospho-D-glyceroyl phosphate + ADP ⇌ 3-Phospho-D-glycerate + ATP  (cytoplasm)
   Genes: PROKKA_03114

15. D-phosphoglycerate 2,3-phosphomutase, EC 5.4.2.11, 5.4.2.12
   3-Phospho-D-glycerate ⇌ 2-Phospho-D-glycerate  (cytoplasm)
   Genes: PROKKA_00892

16. D-glyceraldehyde-3-phosphate:NAD+ oxidoreductase (phosphorylating), EC 1.2.1.12, 1.2.1.59
   D-Glyceraldehyde 3-phosphate + Orthophosphate + NAD+ ⇌ NADH + 3-Phospho-D-glyceroyl phosphate + H+  (cytoplasm)
   Genes: PROKKA_02069 or PROKKA_03429

17. D-Glucose 1-epimerase, EC 5.1.3.3
   alpha-D-Glucose ⇌ beta-D-Glucose  (cytoplasm)
   Genes: PROKKA_00227

18. alpha-D-Glucose 6-phosphate ketol-isomerase, EC 5.1.3.15, 5.3.1.9
   alpha-D-Glucose 6-phosphate ⇌ beta-D-Glucose 6-phosphate  (cytoplasm)
   Genes: PROKKA_01040

19. beta-D-Glucose 6-phosphate ketol-isomerase, EC 5.3.1.9
   beta-D-Glucose 6-phosphate ⇌ beta-D-Fructose 6-phosphate  (cytoplasm)
   Genes: PROKKA_01040

20. alpha-D-Glucose 6-phosphate ketol-isomerase, EC 5.3.1.9
   alpha-D-Glucose 6-phosphate ⇌ beta-D-Fructose 6-phosphate  (cytoplasm)
   Genes: PROKKA_01040

21. enzyme N6-(dihydrolipoyl)lysine:NAD+ oxidoreductase, EC 1.8.1.4
   Enzyme N6-(dihydrolipoyl)lysine + NAD+ → Enzyme N6-(lipoyl)lysine + NADH + H+  (cytoplasm)
   Genes: PROKKA_01887 or PROKKA_01788 or PROKKA_02976

Subsystem: Glycolysis / Gluconeogenesis